Pathway: isopentenyl diphosphate biosynthesis via DXP pathway
Organism: Pseudomonas putida (strain ATCC 47054 / DSM 6125 / CFBP 8728 / NCIMB 11950 / KT2440)

Class: Isoprenoid biosynthesis

Sub-pathway: isopentenyl diphosphate from 1-deoxy-D-xylulose 5-phosphate
Step 1 of 6: 1-deoxy-D-xylulose 5-phosphate reductoisomerase, gene dxr (PP_1597), UniProt Q88MH4, EC 1.1.1.267
  1-deoxy-D-xylulose 5-phosphate + NADPH + H(+) => 2-C-methyl-D-erythritol 4-phosphate + NADP(+) [RHEA:13717]
  Cofactors: Mg(2+), Mn(2+)
  Function: Catalyzes the NADPH-dependent rearrangement and reduction of 1-deoxy-D-xylulose-5-phosphate (DXP) to 2-C-methyl-D-erythritol 4-phosphate (MEP).
  Evidence for the pathway: by sequence model
Step 2 of 6: 2-C-methyl-D-erythritol 4-phosphate cytidylyltransferase, gene ispD (PP_1614), UniProt Q88MF7, EC 2.7.7.60
  2-C-methyl-D-erythritol 4-phosphate + CTP + H(+) = 4-CDP-2-C-methyl-D-erythritol + diphosphate [RHEA:13429]
  Evidence for the pathway: by sequence model
Step 3 of 6: 4-diphosphocytidyl-2-C-methyl-D-erythritol kinase, gene ispE (PP_0723), UniProt Q88PX5, EC 2.7.1.148
  4-CDP-2-C-methyl-D-erythritol + ATP = 4-CDP-2-C-methyl-D-erythritol 2-phosphate + ADP + H(+) [RHEA:18437]
  Function: Catalyzes the phosphorylation of the position 2 hydroxy group of 4-diphosphocytidyl-2C-methyl-D-erythritol.
  Evidence for the pathway: by sequence model
Step 4 of 6: 2-C-methyl-D-erythritol 2,4-cyclodiphosphate synthase, gene ispF (PP_1618), UniProt Q88MF3, EC 4.6.1.12
  4-CDP-2-C-methyl-D-erythritol 2-phosphate = 2-C-methyl-D-erythritol 2,4-cyclic diphosphate + CMP [RHEA:23864]
  Cofactors: a divalent metal cation
  Function: Involved in the biosynthesis of isopentenyl diphosphate (IPP) and dimethylallyl diphosphate (DMAPP), two major building blocks of isoprenoid compounds. Catalyzes the conversion of 4-diphosphocytidyl-2-C-methyl-D-erythritol 2-phosphate (CDP-ME2P) to 2-C-methyl-D-erythritol 2,4-cyclodiphosphate (ME-CPP) with a corresponding release of cytidine 5-monophosphate (CMP).
  Evidence for the pathway: by sequence model
Step 5 of 6: 4-hydroxy-3-methylbut-2-en-1-yl diphosphate synthase (flavodoxin), gene ispG (PP_0853), UniProt Q88PJ7, EC 1.17.7.3
  (2E)-4-hydroxy-3-methylbut-2-enyl diphosphate + oxidized [flavodoxin] + H2O + 2 H(+) = 2-C-methyl-D-erythritol 2,4-cyclic diphosphate + reduced [flavodoxin] [RHEA:43604]
  Cofactors: [4Fe-4S] cluster
  Function: Converts 2C-methyl-D-erythritol 2,4-cyclodiphosphate (ME-2,4cPP) into 1-hydroxy-2-methyl-2-(E)-butenyl 4-diphosphate.
  Evidence for the pathway: by sequence model
Step 6 of 6: 4-hydroxy-3-methylbut-2-enyl diphosphate reductase, gene ispH (PP_0606), UniProt Q88Q89, EC 1.17.7.4
  isopentenyl diphosphate + 2 oxidized [2Fe-2S]-[ferredoxin] + H2O = (2E)-4-hydroxy-3-methylbut-2-enyl diphosphate + 2 reduced [2Fe-2S]-[ferredoxin] + 2 H(+) [RHEA:24488]
  dimethylallyl diphosphate + 2 oxidized [2Fe-2S]-[ferredoxin] + H2O = (2E)-4-hydroxy-3-methylbut-2-enyl diphosphate + 2 reduced [2Fe-2S]-[ferredoxin] + 2 H(+) [RHEA:24825]
  Cofactors: [4Fe-4S] cluster
  Function: Catalyzes the conversion of 1-hydroxy-2-methyl-2-(E)-butenyl 4-diphosphate (HMBPP) into a mixture of isopentenyl diphosphate (IPP) and dimethylallyl diphosphate (DMAPP). Acts in the terminal step of the DOXP/MEP pathway for isoprenoid precursor biosynthesis.
  Evidence for the pathway: by sequence model
